Organism: Homo sapiens
Category: Metabolite Pathway / Disease

Description
3-hydroxyacyl-CoA dehydrogenase deficiency, also known as HADH deficiency or formerly SCHAD deficiency, is a rare inborn error of metabolism (IEM) and autosomal recessive disorder of the mitochondrial beta-oxidation of short chain saturated fatty acid pathway. It is caused by a mutation in the HADH gene which encodes the mitochondrial enzyme hydroxyacyl-coenzyme A dehydrogenase. This enzyme is responsible for the beta-oxidation of 3-hydroxyhexanoyl-CoA and 3-hydroxybutyryl-CoA into 3-oxohexanoyl-CoA and acetoacetyl-CoA respectively. Symptoms of HADH deficiency include hypoglycemia, as well as vomiting, diarrhea and seizures. Treatment with diazoxide, a potassium channel activator, has been effective. It is estimated that HADH deficiency affects less than 1 in 1,000,000 individuals.

Proteins
Enoyl-CoA hydratase, mitochondrial (ECHS1, P30084); Acyl-CoA synthetase short-chain family member 3, mitochondrial (ACSS3, Q9H6R3); Short-chain specific acyl-CoA dehydrogenase, mitochondrial (ACADS, P16219); 3-ketoacyl-CoA thiolase, mitochondrial (ACAA2, P42765); Acetyl-CoA acetyltransferase, mitochondrial (ACAT1, P24752); 3-hydroxyacyl-CoA dehydrogenase type-2 (HSD17B10, Q99714); Hydroxyacyl-coenzyme A dehydrogenase, mitochondrial (HADH, Q16836); Long-chain specific acyl-CoA dehydrogenase, mitochondrial (ACADL, P28330)

Metabolites
(2E)-Hexenoyl-CoA; 3-Hydroxybutyryl-CoA; 3-Hydroxyhexanoyl-CoA; 3-Oxohexanoyl-CoA; Acetoacetyl-CoA; Acetyl-CoA; Adenosine monophosphate; Adenosine triphosphate; Butyryl-CoA; Caproic acid; Coenzyme A; Crotonoyl-CoA; Hexanoyl-CoA; Hydrogen Ion; NAD; NADH; Pyrophosphate; Reduced electron-transfer flavoprotein; Water; electron-transfer flavoprotein

Steps
1. Transport: Caproic acid [Cytosol] => Caproic acid [Mitochondrial Matrix]
2. Coenzyme A + Adenosine triphosphate + Caproic acid => Adenosine monophosphate + Hexanoyl-CoA + Pyrophosphate; catalysed by Acyl-CoA synthetase short-chain family member 3, mitochondrial (ACSS3); EC 6.2.1.1; in Mitochondrial Matrix
3. electron-transfer flavoprotein + Hexanoyl-CoA => Reduced electron-transfer flavoprotein + (2E)-Hexenoyl-CoA; catalysed by Short-chain specific acyl-CoA dehydrogenase, mitochondrial (ACADS); EC 1.3.8.1; in Mitochondrion
4. 3-Hydroxyhexanoyl-CoA <=> Water + (2E)-Hexenoyl-CoA; catalysed by Enoyl-CoA hydratase, mitochondrial (ECHS1); EC 4.2.1.17; in Mitochondrial Matrix
5. 3-Hydroxyhexanoyl-CoA + NAD <=> 3-Oxohexanoyl-CoA + NADH + Hydrogen Ion; catalysed by 3-hydroxyacyl-CoA dehydrogenase type-2 (HSD17B10), Hydroxyacyl-coenzyme A dehydrogenase, mitochondrial (HADH); in Mitochondrial Matrix
6. electron-transfer flavoprotein + Butyryl-CoA <=> Reduced electron-transfer flavoprotein + Crotonoyl-CoA; catalysed by Long-chain specific acyl-CoA dehydrogenase, mitochondrial (ACADL); EC 1.3.8.8; in Mitochondrion
7. 3-Hydroxybutyryl-CoA <=> Crotonoyl-CoA + Water; catalysed by Enoyl-CoA hydratase, mitochondrial (ECHS1); EC 4.2.1.17; in Mitochondrial Matrix
8. 3-Hydroxybutyryl-CoA + NAD => Acetoacetyl-CoA + NADH + Hydrogen Ion; catalysed by Hydroxyacyl-coenzyme A dehydrogenase, mitochondrial (HADH), 3-hydroxyacyl-CoA dehydrogenase type-2 (HSD17B10); in Mitochondrial Matrix
9. Coenzyme A + Acetoacetyl-CoA => 2 Acetyl-CoA; catalysed by Acetyl-CoA acetyltransferase, mitochondrial (ACAT1), 3-ketoacyl-CoA thiolase, mitochondrial (ACAA2); EC 2.3.1.16; in Mitochondrial Matrix
10. Acetyl-CoA + Butyryl-CoA => 3-Oxohexanoyl-CoA + Coenzyme A; catalysed by Acetyl-CoA acetyltransferase, mitochondrial (ACAT1), 3-ketoacyl-CoA thiolase, mitochondrial (ACAA2); EC 2.3.1.16; in Mitochondrial Matrix

Linked pathways
Fatty Acid Elongation in Mitochondria (SMP0000054) via Caproic acid; Citric Acid Cycle (SMP0000057) via Acetyl-CoA; Mitochondrial Beta-Oxidation of Medium Chain Saturated Fatty Acids (SMP0000481) via Hexanoyl-CoA; Fatty Acid Biosynthesis (SMP0000456) via Caproic acid

References
PMID 14641012, PMID 10347277, PMID 17028011, PMID 8973539, PMID 8685242, PMID 14702039, PMID 15489334, PMID 17762044, PMID 9073515, PMID 25125611

Pathway: Short-Chain 3-Hydroxyacyl-CoA Dehydrogenase Deficiency (HADH) (SMP0000568, PW000544)